ZNF641 (Homo sapiens): relations recorded in Comparative Toxicogenomics Database
Gene-to-gene relations here were derived automatically, often by joining two papers through a shared chemical. They need not mean that one gene acts on the other.

ZNF641 has its state changed by ABCC1 [PMID 12018890, 23052202, 26598702]; AQP9 [PMID 15336539, 16968895, 19100828, 23563754, 25953102, 26598702]; CSF3 [PMID 22940758, 26598702]; SLC2A1 [PMID 17064664, 26598702].
ZNF641 is affected by (-)-epigallocatechin 3-gallate [PMID 22079256]; 17beta-estradiol [PMID 22574217]; 2,3,7,8-tetrachlorodibenzodioxine [PMID 22574217]; Arsenic Trioxide [PMID 26598702]; Copper [PMID 20971185]; Enterolactone [PMID 19167446]; FR900359 [PMID 37730182]; N(alpha)-methyl-L-tryptophan [PMID 31054353]; aflatoxin B1 [PMID 21641981]; all-trans-retinoic acid [PMID 23724009]; benzo[a]pyrene [PMID 27901495, 30157460]; benzo[a]pyrene diol epoxide I [PMID 19150397, 20018196]; caffeine [PMID 35688186]; calcitriol [PMID 16002434]; cisplatin [PMID 27594783]; coumestrol [PMID 19167446]; cyclosporin A [PMID 25562108]; ethyl methanesulfonate [PMID 23649840]; formaldehyde [PMID 23649840]; leflunomide [PMID 28988120]; methyl methanesulfonate [PMID 23649840]; methylmercury chloride [PMID 28001369]; potassium chromate [PMID 22079256]; sunitinib [PMID 31533062]; torcetrapib [PMID 23228038].
ZNF641 is affected by urethane [PMID 28818685]; valproic acid [PMID 23179753, 29154799].